ANXA1: innate immunity interactions
Curated in InnateDB. Organism: Homo sapiens.

- PLA2G4A physically associates with ANXA1 (physical association). anti bait coimmunoprecipitation, endothelial cell, umbilical vein, PMID 17873281